Pathway figure: PDE8A and PDE8B in Various Systems
Paper: Phosphodiesterase 8 Regulation of Excitation-Contraction Coupling as a Target for Cardiovascular Disease: Is It My Turn Now?. Ying Xu, et al. Am J Physiol Heart Circ Physiol. 2026 Apr 01;330(4). PMC13051390, F3

Caption: The signaling pathways involving PDE8 across various biological systems. PDE8 interacts with Raf-1, leading to the upregulation of the downstream MEK and ERK signaling cascade, which ultimately enhances the function of cyclic AMP-responsive element-binding protein (CREB) in the nucleus. Concurrently, PDE8 associates with the R subunit of PKA (PKA-R), resulting in a decrease in cytosolic cAMP levels. This reduction allows the C subunit of PKA (PKA-C) to interact with CREB, thereby further amplifying the CREB signaling pathway. Together, these interactions contribute to the downregulation of steroidogenesis, promote tumor progression, and influence T-cell motility. Additionally, the scaffolding protein AKAP5/79 facilitates the recruitment of PDE8 to the endoplasmic reticulum-plasma membrane junction, where the pathway is initiated by SOCE through the action of STIM1 and ORAI1 channels. Raf-1: Raf-1 proto-oncogene, serine/threonine kinase; MEK: Mitogen-activated protein kinase kinase; ERK: Extracellular signal-regulated kinase; CREB: cyclic AMP-responsive element-binding protein; PKA-R subunit: PKA Regulatory subunit; PKA-C subunit: PKA Catalytic subunit; ER-PM Junction: junction of endoplasmic reticulum and plasma membrane.w STIM1: Stromal interaction molecule 1; ORAI1: Calcium release-activated calcium channel protein 1; SOCE: store-operated calcium entry. Created in BioRender. Xu, Y. (2026) https://BioRender.com/1o1nme2
